A compound

Properties:
* Formula: C6H4Cl2O2
* Exact mass: 177.9588
* Mol weight: 179.00

Reactions:
* 2,3,6-Trichlorohydroquinone + 2 Glutathione <=> this compound + Glutathione disulfide + Hydrochloric acid (R05403, EC 1.21.4.5)
* this compound + Oxygen + H2O <=> 2-Chloromaleylacetate + Hydrochloric acid (R05408, EC 1.13.11.-)
* this compound + H2O <=> 6-Chlorobenzene-1,2,4-triol + Hydrochloric acid (R05445)
* 2,6-Dichlorophenol + Oxygen + NADH + H+ <=> this compound + NAD+ + H2O (R05448, EC 1.14.13.-)
* 2,6-Dichloro-p-benzoquinone + NADH + H+ <=> this compound + NAD+ (R11091)

Pathways:
* Chlorocyclohexane and chlorobenzene degradation (map00361)
* Metabolic pathways (map01100)
* Microbial metabolism in diverse environments (map01120)
* Degradation of aromatic compounds (map01220)

The compound described above: 2,6-Dichlorohydroquinone
KEGG compound C07097

Cross-references:
* CAS: 20103-10-0
* PubChem: 9308
* ChEBI: 27633
* KNApSAcK: C00007487
* J-GLOBAL: J82.929C
